MNXR145256: 3 (Or 17)Alpha-Hydroxysteroid Dehydrogenase

Reaction: H(+) (MNXM1) + 5alpha-androstan-3,17-dione (MNXM730559) + NADPH (MNXM738702) = NADP(+) (MNXM5) + androsterone (MNXM730462)
Mass and charge balanced.
EC numbers: 1.1.1; 1.1.1.105 (all-trans-retinol dehydrogenase (NAD(+))); 1.1.1.184 (carbonyl reductase (NADPH)); 1.1.1.2 (alcohol dehydrogenase (NADP(+))); 1.1.1.209 (3(or 17)alpha-hydroxysteroid dehydrogenase); 1.1.1.21 (aldose reductase); 1.1.1.213 (3alpha-hydroxysteroid dehydrogenase (Re-specific)); 1.1.1.357 (3alpha-hydroxysteroid 3-dehydrogenase); 1.1.1.50 (3alpha-hydroxysteroid 3-dehydrogenase (Si-specific)); 1.3.1.20 (trans-1,2-dihydrobenzene-1,2-diol dehydrogenase)

The same reaction in each source database:
- BiGG HMR_2018 (3 (Or 17)Alpha-Hydroxysteroid Dehydrogenase): Nicotinamide adenine dinucleotide phosphate + Andrstrn c = H+ + Nicotinamide adenine dinucleotide phosphate - reduced + 5alpha-androstane-3,17-dione
- BiGG HSD3A2r (3 alpha-hydroxysteroid dehydrogenase (type 3)): Nicotinamide adenine dinucleotide phosphate + Andrstrn c = H+ + Nicotinamide adenine dinucleotide phosphate - reduced + 5alpha-androstane-3,17-dione
- KEGG R02477 (androsterone:NADP+ oxidoreductase): Androsterone + NADP+ <=> 5alpha-Androstane-3,17-dione + NADPH + H+
- Rhea 20377: androsterone + NADP(+) = 5alpha-androstan-3,17-dione + NADPH + H(+)
- SABIO-RK 2409: NADP+ + 5alpha-Androstane-3alpha-ol-17-one = H+ + NADPH + 5alpha-Androstane-3,17-dione
- ModelSEED rxn01794 (Androsterone:NADP+ oxidoreductase; 3(17)alpha-hydroxysteroid dehydrogenase; 3(or 17)alpha-hydroxysteroid dehydrogenase; 3(or 17)alpha-hydroxysteroid:NAD(P)+ oxidoreductase; 3alpha-Hydroxysteroid:NADP+ oxidoreductase (A-specific); R02477): NADP + Androsterone = NADPH + H+ + Androstanedione
- VMH HMR_2018: h + Nicotinamide adenine dinucleotide phosphate - reduced + 5alpha-androstane-3,17-dione => Nicotinamide adenine dinucleotide phosphate + androsterone
- VMH HSD3A2r: h + Nicotinamide adenine dinucleotide phosphate - reduced + 5alpha-androstane-3,17-dione => androsterone + Nicotinamide adenine dinucleotide phosphate
